Pathway: ADP-L-glycero-beta-D-manno-heptose biosynthesis
Organism: Escherichia coli O127:H6 (strain E2348/69 / EPEC)

Class: Nucleotide-sugar biosynthesis

Sub-pathway: ADP-L-glycero-beta-D-manno-heptose from D-glycero-beta-D-manno-heptose 7-phosphate
Step 1 of 4: Bifunctional protein HldE, gene hldE (E2348C_3345), UniProt B7UIW0, EC 2.7.1.167, 2.7.7.70
  D-glycero-beta-D-manno-heptose 7-phosphate + ATP = D-glycero-beta-D-manno-heptose 1,7-bisphosphate + ADP + H(+) [RHEA:27473]
  D-glycero-beta-D-manno-heptose 1-phosphate + ATP + H(+) = ADP-D-glycero-beta-D-manno-heptose + diphosphate [RHEA:27465]
  Evidence for the pathway: by sequence model
Step 3 of 4: Bifunctional protein HldE, gene hldE (E2348C_3345), UniProt B7UIW0, EC 2.7.1.167, 2.7.7.70
  D-glycero-beta-D-manno-heptose 7-phosphate + ATP = D-glycero-beta-D-manno-heptose 1,7-bisphosphate + ADP + H(+) [RHEA:27473]
  D-glycero-beta-D-manno-heptose 1-phosphate + ATP + H(+) = ADP-D-glycero-beta-D-manno-heptose + diphosphate [RHEA:27465]
  Evidence for the pathway: by sequence model
Step 4 of 4: ADP-L-glycero-D-manno-heptose-6-epimerase, gene hldD (E2348C_3867), UniProt B7ULH4, EC 5.1.3.20
  ADP-D-glycero-beta-D-manno-heptose = ADP-L-glycero-beta-D-manno-heptose [RHEA:17577]
  Cofactors: NADP(+)
  Function: Catalyzes the interconversion between ADP-D-glycero-beta-D-manno-heptose and ADP-L-glycero-beta-D-manno-heptose via an epimerization at carbon 6 of the heptose.
  Evidence for the pathway: by sequence model
